Candidate Homo sapiens genes, from OCR of the figure and alias matching: SARDH, SDHB, SORD, SDS, SLC2A1, ARSD

Caption: Schematic diagram of the Lys catabolism pathway. ASD, Aminoadipic acid semialdehyde dehydrogenase. The broken arrow represents six enzymatic reactions leading to acetyl-coenzyme A (CoA) synthesis.
Paper: Characterization of the Two Saccharopine Dehydrogenase Isozymes of Lysine Catabolism Encoded by the Single Composite AtLKR/SDH Locus of Arabidopsis. Xiaohong Zhu, et al. Plant Physiol. 2000 Nov;124(3):1363-1372. PMC59233, F1
Pathway figure: Schematic diagram of the Lys catabolism pathway
